Trehalose monomycolate + NADP+ <=> Trehalose mycolic-beta-ketoester + NADPH + H+
KEGG reaction R13276

Equation
Trehalose monomycolate + NADP+ <=> Trehalose mycolic-beta-ketoester + NADPH + H+

Compounds
- NADPH (C00005, C21H30N7O17P3)
- NADP+ (C00006, C21H29N7O17P3)
- H+ (C00080, H)
- Trehalose mycolic-beta-ketoester (C22875, C22H36O13R(R1))
- Trehalose monomycolate (C22876, C22H38O13R(R1))

Substrate-product pairs
- Trehalose mycolic-beta-ketoester / Trehalose monomycolate (RC00089)

Pathways
- Mycolic acid biosynthesis (map00074)
- Metabolic pathways (map01100)
- Biosynthesis of secondary metabolites (map01110)

Modules
- Mycolic acid biosynthesis, meromycolic acid + alpha-carboxyacyl-CoA + trehalose => TMM => TDM/mAGP/GMM (M00887)

Orthologs
- mycolic acid reductase (cmrA, K27306)

Comment
- general reaction

References
- Javid A et al. The mycolic acid reductase Rv2509 has distinct structural motifs and is essential  for growth in slow-growing mycobacteria. Mol Microbiol 113:521-533 (2020) PMID:31785114
- Quemard A. New Insights into the Mycolate-Containing Compound Biosynthesis and Transport in  Mycobacteria. Trends Microbiol 24:725-738 (2016) PMID:27268593
